HSC70-BAG2-STUB1
Signalling relations curated in SPIKE. Organism: Homo sapiens.
Co-chaperone complex

Complex with members: HSPA8, BAG2, STUB1